The proposed mechanism of BBB disruption in CNS TB
Matrix metalloproteinase-9 activity and a downregulated Hedgehog pathway impair blood-brain barrier function in an in vitro model of CNS tuberculosis. Sara Brilha, et al. Sci Rep. 2017;7:16031. PMC5700087, F8

Schematic representation of the proposed mechanism of BBB disruption in CNS TB. In homeostasis (left panel), MMP-9 secretion is low and the human Hedgehog (Hh) pathway is active which maintains blood-brain barrier (BBB) integrity. Astrocyte derived sonic hedgehog (Shh) binds to patched (Ptch), allowing activation of Smoothened (smo), and Gli translocation to the nucleus, leading to the expression of TJP. In Mycobacterium tuberculosis infection (right panel), mycobacteria that reach the CNS stimulate microglia and astrocytes, which secrete cytokines such as TNF-α and IL-1β and matrix metalloproteinases. Cellular signalling networks between infected microglial/ monocyte-derived cells (CoMtb), and uninfected astrocytes or microvascular endothelial cells have important roles in driving inflammation. Matrix metalloproteinase (MMP)-9 degrades tight junction proteins (TJPs) and type IV collagen in the basement membrane, increasing BBB permeability. MMP-9 also decreases Scube2 protein levels at the surface of astrocytes, impairing Shh processing and delivery to endothelial cells, downregulating the Hh pathway, and further decreasing TJP expression. Impaired tight junctions together with increased surface expression of endothelial adhesion molecules (e.g. ICAM-1, VCAM-1) result in leukocyte influx into the CNS, causing host immunopathology.

Automatic matches of the figure's words to Homo sapiens gene names (unchecked): GLI1, GLI2, SMO, SCUBE2, SHH
